SynGO synapse annotation of Cd44
Organism: Rattus norvegicus
Type: Gene Ontology causal activity model
Rationale: Immunogold particles were frequently associated with asymmetric synapses (Figure 1B). Of interest, CD44 labeling in the CA3 stratum radiatum was detected at both presynaptic and postsynaptic sites. The quantitative analysis of the number of gold particles in dendritic spines and axonal boutons confirmed a significant association between gold particles and these compartments compared with an expected random distribution (dendritic spines: x^2 = 1140.37, p < 0.00001; axonal boutons: x^2 = 217.739, p < 0.00001). Specificity of the antibody (polyclonal sheep IgG; R&D Systems) has been tested in PMID 25300795 (Skupien et al., 2014, JCS 127:5038; Fig. 2) by shRNA knock down.. Experimental description: To further explore the subcellular distribution of CD44, we used immunogold labeling in the adult rat hippocampus (p. 4056/Results section)

Annotated activities:
1. activity of Cd44 [electron microscopy, immunodetection assay: PMID 27798233]
   occurs in: postsynapse (part of glutamatergic synapse (part of hippocampal formation)) [PMID 27798233]

Gene products: Cd44